EC 2.1.2.1: glycine hydroxymethyltransferase (BRENDA) (part 10 of 11)
Reaction: 5,10-methylenetetrahydrofolate + glycine + H2O = tetrahydrofolate + L-serine

Protein in Thermus thermophilus: glyA (Q5SI56) (gene glyA) [Milano 2015]
Natural substrates and products in Thermus thermophilus: 5,10-methylenetetrahydrofolate + glycine + H2O <=> tetrahydrofolate + L-serine [Milano 2015]
Cofactors in Thermus thermophilus: 5,10-methylenetetrahydrofolate [Milano 2015]; pyridoxal 5'-phosphate (dependent on) [Milano 2015]; tetrahydrofolate [Milano 2015]
Function in Thermus thermophilus: evolution (SHMT is a ubiquitous enzyme and its sequence and structure were conserved during divergent evolution. SHMT belongs to the fold type-I superfamily of PLP-dependent enzymes, a very complex group of proteins arising from an intricate evolutionary process) [Milano 2015]; analysis of buried water clusters in the inner region of the SHMT dimers using the enzyme crystal structure, PDB 2DKJ, molecular dynamics, overview [Milano 2015]; physiological function (SHMTs are an important group of pyridoxal-5'-phosphate-dependent enzymes that catalyze the reversible conversion of L-serine and tetrahydropteroylglutamate to glycine and 5,10-methylenetetrahydropteroylglutamate. The enzyme plays a central role in one-carbon unit metabolism. SHMT also catalyzes the H4PteGlu-independent cleavage of many 3-hydroxyamino acids and the decarboxylation of aminomalonate, at rates similar to that of H4PteGlu-dependent serine cleavage) [Milano 2015]
Subunits in Thermus thermophilus: dimer (analysis of buried water clusters in the inner region of the SHMT dimers using the enzyme crystal structure, molecular dynamics, overview) [Milano 2015]
Application in Thermus thermophilus: drug development (the enzyme represents a potential target for chemotherapeutics) [Milano 2015]
Names used in Thermus thermophilus: serine hydroxymethyltransferase [Milano 2015]; SHMT [Milano 2015]

Protein in Helicobacter pylori: glyA (P56089) [Sodolescu 2018]
Natural substrates and products in Helicobacter pylori: 5,10-methylenetetrahydrofolate + glycine + H2O <=> tetrahydrofolate + L-serine [Sodolescu 2018]; tetrahydrofolate + L-serine <=> 5,10-methylenetetrahydrofolate + glycine + H2O [Sodolescu 2018]
Cofactors in Helicobacter pylori: pyridoxal 5'-phosphate [Sodolescu 2018]
Subunits in Helicobacter pylori: homodimer (2 * 45000, SDS-PAGE) [Sodolescu 2018]; homodimer (2 * 46776, calculated from amino acid sequence) [Sodolescu 2018]
Crystal structure in Helicobacter pylori: hanging drop vapor diffusion method, using 20% (w/v) PEG 3350, 0.2 M sodium acetate [Sodolescu 2018]
Cloning in Helicobacter pylori: expressed in Escherichia coli SG 13009 cells [Sodolescu 2018]
Purification in Helicobacter pylori: Ni-TED column chromatography [Sodolescu 2018]
Names used in Helicobacter pylori: GlyA [Sodolescu 2018]; serine hydroxymethyltransferase [Sodolescu 2018]; SHMT [Sodolescu 2018]

Protein in Hordeum vulgare: studied in [Zhang 2010]
Natural substrates and products in Hordeum vulgare: 5,10-methylenetetrahydrofolate + glycine + H2O <=> tetrahydrofolate + L-serine [Zhang 2010]
Cofactors in Hordeum vulgare: pyridoxal 5'-phosphate (dependent on) [Zhang 2010]
Function in Hordeum vulgare: physiological function (in plastids, SHMTs are thought to catalytically direct the hydroxymethyl moiety of serine into the metabolic network of H4PteGlun-bound one-carbon units) [Zhang 2010]
Localisation in Hordeum vulgare: chloroplast [Zhang 2010]
Source tissue in Hordeum vulgare: leaf [Zhang 2010]
pH optimum in Hordeum vulgare: 8.5 (assay at) [Zhang 2010]
Cloning in Hordeum vulgare: phylogenetic analysis, expression in Escherichia coli strain Rosetta [Zhang 2010]
Purification in Hordeum vulgare: partial by chloroplast preparation [Zhang 2010]
Names used in Hordeum vulgare: serine hydroxymethyltransferase [Zhang 2010]; SHMT [Zhang 2010]

Protein in Komagataella pastoris: F2QZA4 [Zhang 2018]
Natural substrates and products in Komagataella pastoris: 5,10-methylenetetrahydrofolate + glycine + H2O <=> tetrahydrofolate + L-serine [Zhang 2018]; tetrahydrofolate + L-serine <=> 5,10-methylenetetrahydrofolate + glycine + H2O [Zhang 2018]
Cofactors in Komagataella pastoris: pyridoxal 5'-phosphate [Zhang 2018]
Localisation in Komagataella pastoris: cytoplasm [Zhang 2018]
Subunits in Komagataella pastoris: x * 50000, SDS-PAGE [Zhang 2018]
Crystal structure in Komagataella pastoris: hanging drop vapor diffusion method, using 18% (w/v) PEG 8000, 0.1 M MES pH 6.0, 0.2 M Ca(OAc)2 [Zhang 2018]
Cloning in Komagataella pastoris: expressed in Escherichia coli BL21(DE3) cells [Zhang 2018]
Purification in Komagataella pastoris: Ni2+-chelating column chromatography, SP Sepharose column chromatography and Superdex S200 gel filtration [Zhang 2018]
Names used in Komagataella pastoris: serine hydroxymethyltransferase [Zhang 2018]; SHMT [Zhang 2018]

Protein in Aedes aegypti: studied in [Li 2019]
Natural substrates and products in Aedes aegypti: 5,10-methylenetetrahydrofolate + glycine + H2O <=> tetrahydrofolate + L-serine [Li 2019]; tetrahydrofolate + L-serine <=> 5,10-methylenetetrahydrofolate + glycine + H2O [Li 2019]
Cofactors in Aedes aegypti: pyridoxal 5'-phosphate [Li 2019]
Function in Aedes aegypti: malfunction (digestion of blood is inhibited in enzyme RNAi-silenced female Aedes aegypti mosquitoes. Enzyme-depleted female mosquitoes lose their flight ability and die within 48 h of a blood meal) [Li 2019]
Source tissue in Aedes aegypti: midgut [Li 2019]
Subunits in Aedes aegypti: x * 70000, SDS-PAGE [Li 2019]
Cloning in Aedes aegypti: expressed in Escherichia coli BL21(DE3) cells [Li 2019]
Purification in Aedes aegypti: Ni ion affinity column chromatography [Li 2019]
Names used in Aedes aegypti: serine hydroxymethyltransferase [Li 2019]; SHMT [Li 2019]

Protein in Synechocystis sp.: strain PCC 6803 [Eisenhut 2006]
Substrates and products in Synechocystis sp.: L-serine + tetrahydrofolate -> glycine + 5,10-methylenetetrahydrofolate + H2O [Eisenhut 2006]
Variants in Synechocystis sp.: SHMT mutant with only partial segregation [Eisenhut 2006]
Subunits in Synechocystis sp.: tetramer (4 * 50000, Western blot analysis) [Eisenhut 2006]
Molecular weight in Synechocystis sp.: 50000 Da (4 * 50000, Western blot analysis) [Eisenhut 2006]
Cloning in Synechocystis sp.: expressed as fusion protein with an N-terminal Strep-tag in Escherichia coli strain BL21 Gold [Eisenhut 2006]
Purification in Synechocystis sp.: by affinity chromatography [Eisenhut 2006]
Application in Synechocystis sp.: degradation (essential for one-carbon metabolism) [Eisenhut 2006]
Names used in Synechocystis sp.: serine hydroxymethyltransferase [Eisenhut 2006]; SHMT [Eisenhut 2006]

Protein in Solanum tuberosum: cv. Solara, antisense lines G310-10, G310-16, G310-76, G310-101 and G310-106 [Schjoerring 2006]
Substrates and products in Solanum tuberosum: L-serine + tetrahydrofolate -> glycine + 5,10-methylenetetrahydrofolate + H2O (SHMT antisense plants display lower photosynthetic capacity and accumulate glycine in light, glycine is converted to serine in the second half of the light period, serine shows an inverse diurnal rhythm and reaches highest values in darkness, glycine/serine conversion is independent of light in the transformant, but not in the wild-type) [Schjoerring 2006]
Localisation in Solanum tuberosum: mitochondrion [Schjoerring 2006]
Source tissue in Solanum tuberosum: leaf (SHMT activity of antisense lines is 70-90% lower than in the wild-type, negative effects of antisensed SHMT becomes increasingly severe with plant age) [Schjoerring 2006]
Molecular weight in Solanum tuberosum: 180000-200000 Da [Schjoerring 2006]
Cloning in Solanum tuberosum: full-length cDNA clone SST18 encoding potato SHMT inserted in antisense orientation into the pBIN19 based vector L700 and introduced into the genome of Solanum tuberosum [Schjoerring 2006]
Names used in Solanum tuberosum: serine hydroxymethyl transferase [Schjoerring 2006]; SHMT [Schjoerring 2006]

Protein in Plasmodium berghei: studied in [Witschel 2015]
Natural substrates and products in Plasmodium berghei: 5,10-methylenetetrahydrofolate + glycine + H2O <=> tetrahydrofolate + L-serine [Witschel 2015]; tetrahydrofolate + L-serine <=> 5,10-methylenetetrahydrofolate + glycine + H2O [Witschel 2015]
Cofactors in Plasmodium berghei: pyridoxal 5'-phosphate [Witschel 2015]
Inhibitors (-) in Plasmodium berghei: (+/-)-methyl 5-[3-(6-amino-5-cyano-4-isopropyl-3-methyl-1,4-dihydropyrano[2,3-c]pyrazol-4-yl)-5-cyanophenyl]thiophene-2-carboxylate [Witschel 2015]
IC50 in Plasmodium berghei: 0.000009 mM for (+/-)-methyl 5-[3-(6-amino-5-cyano-4-isopropyl-3-methyl-1,4-dihydropyrano[2,3-c]pyrazol-4-yl)-5-cyanophenyl]thiophene-2-carboxylate (at pH 7.0, temperature not specified in the publication) [Witschel 2015]
Names used in Plasmodium berghei: serine hydroxymethyltransferase [Witschel 2015]; SHMT [Witschel 2015]

Protein in Leishmania infantum: studied in [Gagnon 2006]
Substrates and products in Leishmania infantum: L-serine + tetrahydrofolate -> glycine + 5,10-methylenetetrahydrofolate + H2O (adding 2fold more glycine in the medium increases significantly the expression of SHMT-S and to an even higher level, the expression of SHMT-L, adding 2fold more serine has the reverse effect on the expression of SHMT-L, while the expression of SHMT-S does not change significantly) [Gagnon 2006]
Source tissue in Leishmania infantum: amastigote (preferentially expressed) [Gagnon 2006]; promastigote [Gagnon 2006]
Names used in Leishmania infantum: serine hydroxymethyltransferase [Gagnon 2006]; SHMT-L [Gagnon 2006]; SHMT-S [Gagnon 2006]

Protein in Rattus norvegicus Wistar: Wistar strain [Ogawa 1981]
Substrates and products in Rattus norvegicus Wistar: no: L-threonine [Ogawa 1981]; no: D-serine [Ogawa 1981]; enzyme catalyzes the pyridoxal 5'-phosphate dependent reversible cleavage of 3-hydroxy-alpha-amino acids [Ogawa 1981]; enzyme transaminates D-alanine to pyruvate and pyridoxamine phosphate [Ogawa 1981]; no: D-allothreonine [Ogawa 1981]

Protein in Euglena gracilis Z: studied in [Sakamoto 1991, Sakamoto 1996]
Substrates and products in Euglena gracilis Z: L-serine + tetrahydrofolate <=> glycine + 5,10-methylenetetrahydrofolate + H2O [Sakamoto 1991]; no: D-serine [Sakamoto 1991, Sakamoto 1996]; no: D-allothreonine [Sakamoto 1991, Sakamoto 1996]; no: D-threonine [Sakamoto 1991, Sakamoto 1996]; L-serine + tetrahydrofolate -> glycine + 5,10-methylenetetrahydrofolate + H2O [Sakamoto 1996]

Protein in Mycobacterium tuberculosis H37Rv: glyA2 (P9WGI7), glyA1 (P9WGI9) [Chaturvedi 2003]; glyA1 (P9WGI9) (gene glyA1) [Milano 2015]
Natural substrates and products in Mycobacterium tuberculosis H37Rv: 5,10-methylenetetrahydrofolate + glycine + H2O <=> tetrahydrofolate + L-serine [Milano 2015]
Substrates and products in Mycobacterium tuberculosis H37Rv: SHM2 does not undergo half-transamination reaction with D-Ala resulting in the formation of the apoenzyme [Chaturvedi 2003]; SHM1 does not undergo half-transamination reaction with D-Ala resulting in the formation of the apoenzyme [Chaturvedi 2003]; tetrahydrofolate + L-Ser <=> 5,10-methylenetetrahydrofolate + glycine [Chaturvedi 2003]

Protein in Methanospirillum hungatei: studied in [Lin 1998]
Substrates and products in Methanospirillum hungatei: tetrahydrofolate + L-serine -> 5,10-methylenetetrahydrofolate + glycine + H2O [Lin 1998]
Cofactors in Methanospirillum hungatei: pyridoxal 5'-phosphate (stimulates activity) [Lin 1998]
KM in Methanospirillum hungatei: 0.065 mM for tetrahydrofolate (pH and temperature not specified in the publication) [Lin 1998]; 0.31 mM for L-serine (pH and temperature not specified in the publication) [Lin 1998]
Names used in Methanospirillum hungatei: SHMT [Lin 1998]

Protein in Streptococcus thermophilus CNRZ 1066: glyA (Q5M0B4) [Hernandez 2015]
Natural substrates and products in Streptococcus thermophilus CNRZ 1066: 5,10-methylenetetrahydrofolate + glycine + H2O <=> tetrahydrofolate + L-serine [Hernandez 2015]; tetrahydrofolate + L-serine <=> 5,10-methylenetetrahydrofolate + glycine + H2O [Hernandez 2015]
Substrates and products in Streptococcus thermophilus CNRZ 1066: D-alanine + (benzyloxy)acetaldehyde + H2O -> (3R)-4-(benzyloxy)-3-hydroxy-L-isovaline + (3S)-4-(benzyloxy)-3-hydroxy-L-isovaline [Hernandez 2015]; D-alanine + 2-fluorobenzaldehyde + H2O -> (2S,3S)-2-amino-3-(2-fluorophenyl)-3-hydroxy-2-methylpropanoic acid + (2S,3R)-2-amino-3-(2-fluorophenyl)-3-hydroxy-2-methylpropanoic acid [Hernandez 2015]; D-alanine + 3-phenylpropanal + H2O -> (3S)-3-hydroxy-2-methyl-5-phenyl-L-norvaline + (3R)-3-hydroxy-2-methyl-5-phenyl-L-norvaline [Hernandez 2015]

Protein in Simkania negevensis: Q49K94 (strain ATCC VR1471) [Griffiths 2006]
Application in Simkania negevensis: two conserved inserts of 3 and 31 amino acids, distinctive characteristics of the Chlamydiales order, ancient lateral gene transfers from actinobacteria to chlamydiae [Griffiths 2006]
Names used in Simkania negevensis: GlyA protein [Griffiths 2006]; serine hydroxymethyltransferase [Griffiths 2006]; SHMT [Griffiths 2006]

Protein in Waddlia chondrophila: Q49KA1 (strain ATCC 1470) [Griffiths 2006]
Application in Waddlia chondrophila: two conserved inserts of 3 and 31 amino acids, distinctive characteristics of the Chlamydiales order, ancient lateral gene transfers from actinobacteria to chlamydiae [Griffiths 2006]
Names used in Waddlia chondrophila: GlyA protein [Griffiths 2006]; serine hydroxymethyltransferase [Griffiths 2006]; SHMT [Griffiths 2006]

Protein in Aeropyrum pernix / Aquifex aeolicus / Archaeoglobus fulgidus / Methanothermobacter marburgensis / Methanothermobacter thermautotrophicus / Pyrococcus abyssi / Pyrococcus horikoshii / Thermotoga maritima: studied in [Paiardini 2003]
Substrates and products in Aeropyrum pernix / Aquifex aeolicus / Archaeoglobus fulgidus / Methanothermobacter marburgensis / Methanothermobacter thermautotrophicus / Pyrococcus abyssi / Pyrococcus horikoshii / Thermotoga maritima: L-Ser + tetrahydrofolate -> glycine + 5,10-methylenetetrahydrofolate + H2O [Paiardini 2003]
Thermal stability in Aeropyrum pernix / Aquifex aeolicus / Archaeoglobus fulgidus / Methanothermobacter marburgensis / Methanothermobacter thermautotrophicus / Pyrococcus abyssi / Pyrococcus horikoshii / Thermotoga maritima: thermophilic enzyme. Thermal stability of SHMT can be achieved mainly through three strategies: 1. increased number of charged residues at the protein surface, 2. increased hydrophobicity of the protein core, and 3. substitution of thermolabile residues exposed to the solvent [Paiardini 2003]
Names used in Aeropyrum pernix / Aquifex aeolicus / Archaeoglobus fulgidus / Methanothermobacter marburgensis / Methanothermobacter thermautotrophicus / Pyrococcus abyssi / Pyrococcus horikoshii / Thermotoga maritima: SHMT [Paiardini 2003]

Protein in Hydrogenobacter thermophilus TK-6 / IAM 12695: gene HTH1832 [Chiba 2012]
Natural substrates and products in Hydrogenobacter thermophilus TK-6 / IAM 12695: 5,10-methylenetetrahydrofolate + glycine + H2O -> tetrahydrofolate + L-serine [Chiba 2012]
Substrates and products in Hydrogenobacter thermophilus TK-6 / IAM 12695: 5,10-methylenetetrahydrofolate + glycine + H2O -> tetrahydrofolate + L-serine (tetrahydrofolate-dependent SHMT activity, modeling of substrate binding, overview) [Chiba 2012]; the enzyme also exhibits tetrahydrofolate-independent aldolase activity, EC 4.1.2.5, toward beta-hydroxyamino acids, producing glycine and aldehydes [Chiba 2012]

Protein in Methanosarcina barkeri DSM 804: glyA (Q46A52) [Buchenau 2004, Lin 1998]
Substrates and products in Methanosarcina barkeri DSM 804: (6S)-tetrahydrofolate + L-serine -> 5,10-methylenetetrahydrofolate + glycine + H2O (the enzyme also catalyzes the formation of methylene-tetrahydromethanopterin from tetrahydromethanopterin and L-serine, albeit with a catalytic efficiency which is less than 1% of that with (6S)-tetrahydrofolate as substrate. The catalytic efficiency with methylene-tetrahydrosarcinapterin as substrate is even lower) [Buchenau 2004]; the enzyme also catalyzes the tetrahydrofolate-independent retroaldol cleavage of L-allo-threonine and L-threonine to glycine and acetaldehyde [Buchenau 2004]; tetrahydrofolate + L-serine -> 5,10-methylenetetrahydrofolate + glycine + H2O [Lin 1998]

Protein in Psychromonas ingrahamii 37: glyA (A1SUU0) (gene glyA) [Angelaccio 2014a, Milano 2015]
Natural substrates and products in Psychromonas ingrahamii 37: 5,10-methylenetetrahydrofolate + glycine + H2O <=> tetrahydrofolate + L-serine [Angelaccio 2014a, Milano 2015]; SHMT catalyses the reversible cleavage of several beta-hydroxy amino acids varying in substituent and stereochemistry at Cbeta. The enzyme also has L-threo-beta-phenylserine aldolase activity [Angelaccio 2014a]; tetrahydrofolate + L-serine <=> 5,10-methylenetetrahydrofolate + glycine + H2O [Angelaccio 2014a]

Protein in Glycine max L. Merr. cv. Williams: soybean [Mitchell 1986]
Natural substrates and products in Glycine max L. Merr. cv. Williams: L-serine + tetrahydrofolate -> glycine + 5,10-methylenetetrahydrofolate + H2O (main glycine source for purine biosynthetic pathway in ureide biogenesis) [Mitchell 1986]
Substrates and products in Glycine max L. Merr. cv. Williams: L-serine + tetrahydrofolate <=> glycine + 5,10-methylenetetrahydrofolate + H2O [Mitchell 1986]

Protein in Saccharomyces cerevisiae 3701B: studied in [Nakamura 1973]
Natural substrates and products in Saccharomyces cerevisiae 3701B: L-serine + tetrahydrofolate -> glycine + 5,10-methylenetetrahydrofolate + H2O (key enzyme of serine pathway for assimilation of C1-compounds) [Nakamura 1973]
Substrates and products in Saccharomyces cerevisiae 3701B: L-serine + tetrahydrofolate -> glycine + 5,10-methylenetetrahydrofolate + H2O [Nakamura 1973]

Protein in Saccharolobus solfataricus P2: glyA (Q9UWT5) [Fratte 1997]
Natural substrates and products in Saccharolobus solfataricus P2: L-serine + tetrahydrofolate -> glycine + 5,10-methylenetetrahydrofolate + H2O (key enzyme of serine pathway for assimilation of C1-compounds) [Fratte 1997]
Substrates and products in Saccharolobus solfataricus P2: L-serine + modified folate -> glycine + modified methylenefolate (not: tetrahydrofolate, synthetic modified folate derivate) [Fratte 1997]

Protein in Eremothecium gossypii: SHM2 (Q75BQ6) [Schlüpen 2003]
Natural substrates and products in Eremothecium gossypii: disruption of the SHM2 gene, encoding one of two serine hydroxymethyltransferase isoenzymes, reduces the flux from glycine to serine [Schlüpen 2003]
Names used in Eremothecium gossypii: SHM2 [Schlüpen 2003]

Protein in Leishmania donovani MHOM/IN/80/Dd8: SHMT (Q86LS9) [Vatsyayan 2007]
Substrates and products in Leishmania donovani MHOM/IN/80/Dd8: 5,10-methylenetetrahydrofolate + glycine + H2O <=> tetrahydrofolate + L-serine [Vatsyayan 2007]; L-serine + tetrahydrofolate -> glycine + 5,10-methylenetetrahydrofolate + H2O [Vatsyayan 2007]

Protein in Plasmodium falciparum TM4: strainTM4 [Maenpuen 2009]
Substrates and products in Plasmodium falciparum TM4: D-serine + tetrahydrofolate -> glycine + 5,10-methylenetetrahydrofolate + H2O (the catalytic efficiency for D-serine is 580fold lower than that of L-serine) [Maenpuen 2009]; L-serine + tetrahydrofolate -> glycine + 5,10-methylenetetrahydrofolate + H2O (only (6S)-tetrahydrofolate can serve as a substrate for His6-tagged SHMT, the presence of (6R)-tetrahydrofolate has no interference to the reaction) [Maenpuen 2009]

Protein in Methanolobus tindarius / Methanothrix soehngenii: studied in [Lin 1998]
Substrates and products in Methanolobus tindarius / Methanothrix soehngenii: tetrahydrofolate + L-serine -> 5,10-methylenetetrahydrofolate + glycine + H2O [Lin 1998]
Names used in Methanolobus tindarius / Methanothrix soehngenii: SHMT [Lin 1998]

Protein in Arthrobacter sp. MCCC 1A05493: gene glyA [Huang 2015]
Natural substrates and products in Arthrobacter sp. MCCC 1A05493: 5,10-methylenetetrahydrofolate + glycine + H2O <=> tetrahydrofolate + L-serine [Huang 2015]; tetrahydrofolate + L-serine <=> 5,10-methylenetetrahydrofolate + glycine + H2O [Huang 2015]

Protein in Pseudomonas plecoglossicida MCCC 1K00022: L7Y8B0 (gene glyA) [Jiang 2013b]
Natural substrates and products in Pseudomonas plecoglossicida MCCC 1K00022: 5,10-methylenetetrahydrofolate + glycine + H2O <=> tetrahydrofolate + L-serine [Jiang 2013b]; tetrahydrofolate + L-serine <=> 5,10-methylenetetrahydrofolate + glycine + H2O [Jiang 2013b]

Protein in Bombyx mori p50T: studied in [Haque 2019]
Natural substrates and products in Bombyx mori p50T: 5,10-methylenetetrahydrofolate + glycine + H2O <=> tetrahydrofolate + L-serine [Haque 2019]; tetrahydrofolate + L-serine <=> 5,10-methylenetetrahydrofolate + glycine + H2O [Haque 2019]

Protein in Komagataella pastoris X-33: F2QZA4 [Zhang 2018]
Natural substrates and products in Komagataella pastoris X-33: 5,10-methylenetetrahydrofolate + glycine + H2O <=> tetrahydrofolate + L-serine [Zhang 2018]; tetrahydrofolate + L-serine <=> 5,10-methylenetetrahydrofolate + glycine + H2O [Zhang 2018]

Protein in Saccharomyces cerevisiae BY4741: studied in [Saint-Marc 2015]
Natural substrates and products in Saccharomyces cerevisiae BY4741: 5,10-methylenetetrahydrofolate + glycine + H2O <=> tetrahydrofolate + L-serine [Saint-Marc 2015]; tetrahydrofolate + L-serine <=> 5,10-methylenetetrahydrofolate + glycine + H2O [Saint-Marc 2015]

Protein in Plasmodium vivax Salvador I: A5K8L9 [Witschel 2015]
Natural substrates and products in Plasmodium vivax Salvador I: 5,10-methylenetetrahydrofolate + glycine + H2O <=> tetrahydrofolate + L-serine [Witschel 2015]; tetrahydrofolate + L-serine <=> 5,10-methylenetetrahydrofolate + glycine + H2O [Witschel 2015]

Protein in Aedes aegypti NIH Rockefeller: studied in [Li 2019]
Natural substrates and products in Aedes aegypti NIH Rockefeller: 5,10-methylenetetrahydrofolate + glycine + H2O <=> tetrahydrofolate + L-serine [Li 2019]; tetrahydrofolate + L-serine <=> 5,10-methylenetetrahydrofolate + glycine + H2O [Li 2019]

Protein in Helicobacter pylori 26695: glyA (P56089) [Sodolescu 2018]
Natural substrates and products in Helicobacter pylori 26695: 5,10-methylenetetrahydrofolate + glycine + H2O <=> tetrahydrofolate + L-serine [Sodolescu 2018]; tetrahydrofolate + L-serine <=> 5,10-methylenetetrahydrofolate + glycine + H2O [Sodolescu 2018]

Protein in Caenorhabditis briggsae / Caenorhabditis elegans: studied in [Vatcher 1999]
Cloning in Caenorhabditis briggsae / Caenorhabditis elegans: comparison [Vatcher 1999]

Protein in Arabidopsis thaliana C24: C24 [Moreno 2005]
Natural substrates and products in Arabidopsis thaliana C24: SHMT1 functions in the photorespiratory pathway and plays a critical role in controlling the cell damage provoked by abiotic stresses such as high light and salt and in restricting pathogen induced cell death [Moreno 2005]

Protein in Danio rerio AB: Q2TL58 (AB strain) [Chang 2006]
Substrates and products in Danio rerio AB: L-serine + tetrahydrofolate -> glycine + 5,10-methylenetetrahydrofolate + H2O [Chang 2006]

Protein in Corynebacterium glutamicum ATCC 13032: strain ATCC13032 [Schweitzer 2009]
Substrates and products in Corynebacterium glutamicum ATCC 13032: L-serine + tetrahydrofolate -> glycine + 5,10-methylenetetrahydrofolate + H2O [Schweitzer 2009]

Protein in Escherichia coli K-12 MG1655: studied in [Zhao 2011]
Substrates and products in Escherichia coli K-12 MG1655: SHMT activity with beta-phenylserine as substrate is about 1.48fold and 1.25fold higher than that with beta-(methylsulfonylphenyl) serine and beta-(nitrophenyl) serine as substrate, respectively. Besides SHMT activity, the enzyme also shows L-allo-threonine aldolase activity, EC 4.1.2.48 [Zhao 2011]

References:
[Ogawa 1981] Ogawa, H.; Fujioka, M. Purification and characterization of cytosolic and mitochondrial serine hydroxymethyltransferases from rat liver (1981), J. Biochem., 90, 381-390.
[Mitchell 1986] Mitchell, M.K.; Reynolds, P.H.S.; Blevins, D.G. Serine hydroxymethyltransferase from soybean root nodules (1986), Plant Physiol., 81, 553-557.
[Sakamoto 1991] Sakamoto, M.; Masuda, T.; Yanagimoto, Y.; Nakano, Y.; Kitaoka, S. Purification and characterization of cytosolic serine hydroxymethyltransferase from Euglena gracilis z (1991), Agric. Biol. Chem., 55, 2243-2249.
[Nakamura 1973] Nakamura, K.D.; Trewyn, R.W.; Parks, L.W. Purification and characterization of serine transhydroxy-methylase from Saccharomyces cerevisiae (1973), Biochim. Biophys. Acta, 327, 328-335.
[Fratte 1997] Fratte, S.D.; White, R.H.; Maras, B.; Bossa, F.; Schirch, V. Purification and properties of serine hydroxymethyltransferase from Sulfolobus solfataricus (1997), J. Bacteriol., 179, 7456-7461.
[Sakamoto 1996] Sakamoto, M.; Masuda, T.; Yanagimoto, Y.; Nakano, Y.; Kitaoka, S.; Tanigawa, Y. Purification and characterization of serine hydroxymethyltransferase from mitochondria of Euglena gracilis z (1996), Biosci. Biotechnol. Biochem., 60, 1941-1944.
[Vatcher 1999] Vatcher, G.P.; Barbazuk, W.B.; O'Neil, N.J.; Marra, M.A.; Ha, T.; Baillie, D.L. Identification and characterization of a serine hydroxymethyltransferase isoform in Caenorhabditis briggsae (1999), Gene, 230, 137-144.
[Schlüpen 2003] Schlüpen, C.; Santos, M.A.; Weber, U.; de Graaf, A.; Revuelta, J.L.; Stahmann, K.P. Disruption of the SHM2 gene, encoding one of two serine hydroxymethyltransferase isoenzymes, reduces the flux from glycine to serine in Ashbya gossypii (2003), Biochem. J., 369, 263-273.
[Chaturvedi 2003] Chaturvedi, S.; Bhakuni, V. Unusual structural, functional, and stability properties of serine hydroxymethyltransferase from Mycobacterium tuberculosis (2003), J. Biol. Chem., 278, 40793-40805.
[Moreno 2005] Moreno, J.I.; Martin, R.; Castresana, C. Arabidopsis SHMT1, a serine hydroxymethyltransferase that functions in the photorespiratory pathway influences resistance to biotic and abiotic stress (2005), Plant J., 41, 451-463.
[Paiardini 2003] Paiardini, A.; Gianese, G.; Bossa, F.; Pascarella, S. Structural plasticity of thermophilic serine hydroxymethyltransferases (2003), Proteins, 50, 122-134.
[Griffiths 2006] Griffiths, E.; Gupta, R.S. Lateral transfers of serine hydroxymethyltransferase (glyA) and UDP-N-acetylglucosamine enolpyruvyl transferase (murA) genes from free-living Actinobacteria to the parasitic chlamydiae (2006), J. Mol. Evol., 63, 283-296.
[Gagnon 2006] Gagnon, D.; Foucher, A.; Girard, I.; Ouellette, M. Stage specific gene expression and cellular localization of two isoforms of the serine hydroxymethyltransferase in the protozoan parasite Leishmania (2006), Mol. Biochem. Parasitol., 150, 63-71.
[Schjoerring 2006] Schjoerring, J.K.; Maeck, G.; Nielsen, K.H.; Husted, S.; Suzuki, A.; Driscoll, S.; Boldt, R.; Bauwe, H. Antisense reduction of serine hydroxymethyltransferase results in diurnal displacement of NH4+ assimilation in leaves of Solanum tuberosum (2006), Plant J., 45, 71-82.
[Eisenhut 2006] Eisenhut, M.; Kahlon, S.; Hasse, D.; Ewald, R.; Lieman-Hurwitz, J.; Ogawa, T.; Ruth, W.; Bauwe, H.; Kaplan, A.; Hagemann, M. The plant-like C2 glycolate cycle and the bacterial-like glycerate pathway cooperate in phosphoglycolate metabolism in cyanobacteria (2006), Plant Physiol., 142, 333-342.
[Chang 2006] Chang, W.N.; Tsai, J.N.; Chen, B.H.; Fu, T.F. Cloning, expression, purification, and characterization of zebrafish cytosolic serine hydroxymethyltransferase (2006), Protein Expr. Purif., 46, 212-220.
[Vatsyayan 2007] Vatsyayan, R.; Roy, U. Molecular cloning and biochemical characterization of Leishmania donovani serine hydroxymethyltransferase (2007), Protein Expr. Purif., 52, 433-440.
[Schweitzer 2009] Schweitzer, J.E.; Stolz, M.; Diesveld, R.; Etterich, H.; Eggeling, L. The serine hydroxymethyltransferase gene glyA in Corynebacterium glutamicum is controlled by GlyR (2009), J. Biotechnol., 139, 214-221.
[Maenpuen 2009] Maenpuen, S.; Sopitthummakhun, K.; Yuthavong, Y.; Chaiyen, P.; Leartsakulpanich, U. Characterization of Plasmodium falciparum serine hydroxymethyltransferase-A potential antimalarial target (2009), Mol. Biochem. Parasitol., 168, 63-73.
[Zhao 2011] Zhao, G.H.; Li, H.; Liu, W.; Zhang, W.G.; Zhang, F.; Liu, Q.; Jiao, Q.C. Preparation of optically active beta-hydroxy-alpha-amino acid by immobilized Escherichia coli cells with serine hydroxymethyl transferase activity (2011), Amino Acids, 40, 215-220.
[Zhang 2010] Zhang, Y.; Sun, K.; Sandoval, F.J.; Santiago, K.; Roje, S. One-carbon metabolism in plants: characterization of a plastid serine hydroxymethyltransferase (2010), Biochem. J., 430, 97-105.
[Chiba 2012] Chiba, Y.; Terada, T.; Kameya, M.; Shimizu, K.; Arai, H.; Ishii, M.; Igarashi, Y. Mechanism for folate-independent aldolase reaction catalyzed by serine hydroxymethyltransferase (2012), FEBS J., 279, 504-514.
[Buchenau 2004] Buchenau, B.; Thauer, R.K. Tetrahydrofolate-specific enzymes in Methanosarcina barkeri and growth dependence of this methanogenic archaeon on folic acid or p-aminobenzoic acid (2004), Arch. Microbiol., 182, 313-325.
[Lin 1998] Lin, Z.; Sparling, R. Investigation of serine hydroxymethyltransferase in methanogens (1998), Can. J. Microbiol., 44, 652-656.
[Huang 2015] Huang, J.; Chen, L.; Hu, N.; Jiang, W.; Wu, G.; Liu, Z. Characterization of a novel serine hydroxymethyltransferase isolated from marine bacterium Arthrobacter sp. and its application on L-serine production (2015), Ann. Microbiol., 65, 1689-1698.
[Angelaccio 2014a] Angelaccio, S.; Di Salvo, M.; Parroni, A.; Di Bello, A.; Contestabile, R.; Pascarella, S. Structural stability of cold-adapted serine hydroxymethyltransferase, a tool for beta-hydroxy-alpha-amino acid biosynthesis (2014), J. Mol. Catal. B, 110, 171-177.
[Milano 2015] Milano, T.; Di Salvo, M.L.; Angelaccio, S.; Pascarella, S. Conserved water molecules in bacterial serine hydroxymethyltransferases (2015), Protein Eng. Des. Sel., 28, 415-426.
[Jiang 2013b] Jiang, W.; Xia, B.; Huang, J.; Liu, Z. Characterization of a serine hydroxymethyltransferase for L-serine enzymatic production from Pseudomonas plecoglossicida (2013), World J. Microbiol. Biotechnol., 29, 2067-2076.
[Hernandez 2015] Hernandez, K.; Zelen, I.; Petrillo, G.; Uson, I.; Wandtke, C.M.; Bujons, J.; Joglar, J.; Parella, T.; Clapes, P. Engineered L-serine hydroxymethyltransferase from Streptococcus thermophilus for the synthesis of alpha,alpha-dialkyl-alpha-amino acids (2015), Angew. Chem. Int. Ed. Engl., 54, 3013-3017 .
[Haque 2019] Haque, M.; Hirowatari, A.; Nai, N.; Furuya, S.; Yamamoto, K. Serine hydroxymethyltransferase from the silkworm Bombyx mori Identification, distribution, and biochemical characterization (2019), Arch. Insect Biochem. Physiol., 102, e21594 .
[Zhang 2018] Zhang, M.; Wu, W.; Chen, Z. Structure and function of cytoplasmic serine hydroxymethyltransferase from Pichia pastoris (2018), Biochem. Biophys. Res. Commun., 496, 753-757 .
[Saint-Marc 2015] Saint-Marc, C.; Huerlimann, H.C.; Daignan-Fornier, B.; Pinson, B. Serine hydroxymethyltransferase a key player connecting purine, folate and methionine metabolism in Saccharomyces cerevisiae (2015), Curr. Genet., 61, 633-640 .
[Witschel 2015] Witschel, M.C.; Rottmann, M.; Schwab, A.; Leartsakulpanich, U.; Chitnumsub, P.; Seet, M.; Tonazzi, S.; Schwertz, G.; Stelzer, F.; Mietzner, T.; McNamara, C.; Thater, F.; Freymond, C.; Jaruwat, A.; Pinthong, C.; Riangrungroj, P.; Oufir, M.; Hamburger, M.; Maeser, P.; Sanz-Alonso, L.M.; Charman, S. Inhibitors of plasmodial serine hydroxymethyltransferase (SHMT) cocrystal structures of pyrazolopyrans with potent blood- and liver-stage activities (2015), J. Med. Chem., 58, 3117-3130 .
[Li 2019] Li, X.; Yang, J.; Pu, Q.; Peng, X.; Xu, L.; Liu, S. Serine hydroxymethyltransferase controls blood-meal digestion in the midgut of Aedes aegypti mosquitoes (2019), Parasit. Vectors, 12, 460 .
[Sodolescu 2018] Sodolescu, A.; Dian, C.; Terradot, L.; Bouzhir-Sima, L.; Lestini, R.; Myllykallio, H.; Skouloubris, S.; Liebl, U. Structural and functional insight into serine hydroxymethyltransferase from Helicobacter pylori (2018), PLoS ONE, 13, e0208850 .